NFATC1: innate immunity interactions
Curated in InnateDB. Organism: Homo sapiens.

NFAT1 directly interacts with TNF promoter (direct interaction; TNF DNA). electrophoretic mobility shift assay, PMID 16027109
NFATC1 physically associates with CSF2 enhancer (physical association; CSF2 DNA). chromatin immunoprecipitation assay, T cell, T-lymphocyte cell line, PMID 16498406
NFATC1 physically associates with IL10 enhancer (physical association; IL10 DNA). chromatin immunoprecipitation assay, B cell, peripheral blood, PMID 21398617
NFATC1 physically associates with IL13 promoter (physical association; IL13 DNA). chromatin immunoprecipitation assay, B cell, peripheral blood, PMID 21398617
NFATC1 physically associates with IL13 promoter (physical association; IL13 DNA). chromatin immunoprecipitation assay, CD4-positive, alpha-beta T cell, umbilical cord, PMID 21989417
NFATC1 physically associates with IL13 promoter (physical association; IL13 DNA). chromatin immunoprecipitation assay, lymphocyte, T-lymphocyte cell line, PMID 23796028
NFATC1 physically associates with IL2 enhancer (physical association; IL2 DNA). chromatin immunoprecipitation assay, T cell, T-lymphocyte cell line, PMID 16498406
NFATC1 physically associates with IL3 promoter (physical association; IL3 DNA). chromatin immunoprecipitation assay, T cell, T-lymphocyte cell line, PMID 16498406
NFATC1 physically associates with IL4 promoter (physical association; IL4 DNA). chromatin immunoprecipitation assay, CD4-positive, alpha-beta T cell, umbilical cord, PMID 21989417
NFATC1 physically associates with IL4 promtoer (physical association; IL4 DNA). chromatin immunoprecipitation assay, B cell, peripheral blood, PMID 21398617
NFATC1 physically associates with IL5 promoter (physical association; IL5 DNA). chromatin immunoprecipitation assay, B cell, peripheral blood, PMID 21398617
NFATC1 physically associates with the IL5 promoter (complex assembly; IL5 DNA). electrophoretic mobility supershift assay, T cell, acute lymphoblastic leukemia cell, PMID 10582349